Simplified diagram depicting canonical and non canonical Beta-catenin signalling pathways in bone
Exercise and bone health across the lifespan. Lívia Santos, et al. Biogerontology. 2017;18(6):931-946. PMC5684300, F2

Simplified diagram depicting canonical and non canonical β-catenin signalling pathways in bone. Exercise enables bone formation through the active canonical and non-canonical β-catenin signalling pathways. Activation of the bone transcription factor RUNX2 elicits osteogenesis and supresses PPAR-γ-mediated adipogenesis; Activation of WIF1: Wnt Inhibitory Factor 1: SFRP: Secreted frizzled-related protein; LRP5/6: Low-density lipoprotein receptor-related protein 5/6; APC: adenomatous polyposis coli; GSK-3β: glycogen synthase kinase 3 beta; Ub: ubiquitination; P: phosphorylation; β-TrCP: beta-transducin repeat containing E3 ubiquitin protein ligase; RSPO: R-spondin 1; WNT3A: Wnt family member 3A; FRAT1: FRAT1, WNT signalling pathway regulator; DVL: dishevelled segment polarity protein 1; TCF/LEF: T cell factor/lymphoid enhancer factor; DKK1: Dickkopf Wnt Signaling Pathway Inhibitor 1; PTH: Parathyroid hormone; PTH1R: Parathyroid hormone 1 receptor; SOST: Sclerostin; ROR2: receptor tyrosine kinase like orphan receptor 2; RYK: receptor-like tyrosine kinase; WNT5A: Wnt family member 5A; AKT1: AKT serine/threonine kinase 1; IP3: Inositol trisphosphate; DAAM1: Disheveled-associated activator of morphogenesis 1; JNK: c-Jun N-terminal kinases; ROCK: Rho-associated protein kinase; NFATc1: Nuclear factor of activated T-cells, cytoplasmic 1; PPAR-γ: Peroxisome proliferator-activated receptor gamma; RUNX2: Runt-related transcription factor 2.Adapted from Baron and Kneissel ()

Text mining of the figure suggests these Homo sapiens genes: ROR2, PTH, APC, CTNNB1, RUNX2
Text mining of the figure suggests these Mus musculus genes: Ror2, Pth, Wnt3a, Apc, Ctnnb1, Runx2
